hesperetin
Mus musculus, Comparative Toxicogenomics Database, MeSH C013015

Hesperetin results in increased expression of protein:
- Sod1, Sod2 (PMID 19023542)
- Hmox1 (PMID 15316927)

Hesperetin results in increased activity of protein:
- Ahr (PMID 17869316)
- Cat (PMID 19023542)

Interactions in context:
- hesperetin promotes the reaction [Cisplatin results in increased expression of BAX protein] (PMID 31153982)
- hesperetin promotes the reaction [Cisplatin results in increased expression of BCL2 protein] (PMID 31153982)
- hesperetin inhibits the reaction [Cisplatin results in increased cleavage of CASP3 protein] (PMID 31153982)
- hesperetin inhibits the reaction [Benzo(a)pyrene results in decreased activity of CAT protein] (PMID 26546711)
- hesperetin inhibits the reaction [Benzo(a)pyrene results in increased expression of CYP1A1 protein] (PMID 26546711)
- hesperetin inhibits the reaction [Benzo(a)pyrene results in decreased activity of GSR protein] (PMID 26546711)
- hesperetin promotes the reaction [Cisplatin results in increased expression of HMOX1 protein] (PMID 31153982)
- hesperetin promotes the reaction [lipopolysaccharide, E coli O55-B5 results in increased expression of HMOX1 protein] (PMID 15316927)
- hesperetin analog affects the reaction [PPARG protein affects the reaction [Lipopolysaccharides results in increased expression of IL1B protein]] (PMID 28428136)
- hesperetin analog inhibits the reaction [Carbon Tetrachloride results in increased expression of IL1B mRNA] (PMID 28428136)
- hesperetin analog inhibits the reaction [Carbon Tetrachloride results in increased expression of IL1B protein] (PMID 28428136)
- hesperetin analog inhibits the reaction [Lipopolysaccharides results in increased expression of IL1B mRNA] (PMID 28428136)
- hesperetin analog inhibits the reaction [Lipopolysaccharides results in increased expression of IL1B protein] (PMID 28428136)
- hesperetin inhibits the reaction [lipopolysaccharide, E coli O55-B5 results in increased expression of IL1B protein] (PMID 32762101)
- hesperetin inhibits the reaction [Lipopolysaccharides results in increased secretion of IL1B protein] (PMID 28428136)
- MIR410 mRNA inhibits the reaction [hesperetin inhibits the reaction [lipopolysaccharide, E coli O55-B5 results in increased expression of IL1B protein]] (PMID 32762101)
- hesperetin analog affects the reaction [PPARG protein affects the reaction [Lipopolysaccharides results in increased expression of IL6 protein]] (PMID 28428136)
- hesperetin analog inhibits the reaction [Carbon Tetrachloride results in increased expression of IL6 mRNA] (PMID 28428136)
- hesperetin analog inhibits the reaction [Carbon Tetrachloride results in increased expression of IL6 protein] (PMID 28428136)
- hesperetin analog inhibits the reaction [Lipopolysaccharides results in increased expression of IL6 mRNA] (PMID 28428136)
- hesperetin analog inhibits the reaction [Lipopolysaccharides results in increased expression of IL6 protein] (PMID 28428136)
- hesperetin inhibits the reaction [lipopolysaccharide, E coli O55-B5 results in increased expression of IL6 protein] (PMID 32762101)
- hesperetin inhibits the reaction [Lipopolysaccharides results in increased secretion of IL6 protein] (PMID 28428136)
- MIR410 mRNA inhibits the reaction [hesperetin inhibits the reaction [lipopolysaccharide, E coli O55-B5 results in increased expression of IL6 protein]] (PMID 32762101)
- hesperetin analog affects the reaction [PPARG protein affects the reaction [Lipopolysaccharides results in increased phosphorylation of JAK1 protein]] (PMID 28428136)
- hesperetin analog inhibits the reaction [Carbon Tetrachloride results in increased phosphorylation of JAK1 protein] (PMID 28428136)
- hesperetin inhibits the reaction [Cisplatin results in increased phosphorylation of MAPK1 protein] (PMID 31153982)
- hesperetin inhibits the reaction [Cisplatin results in increased phosphorylation of MAPK3 protein] (PMID 31153982)
- hesperetin inhibits the reaction [Cisplatin results in increased phosphorylation of MAPK8 protein] (PMID 31153982)
- hesperetin inhibits the reaction [lipopolysaccharide, E coli O55-B5 results in decreased expression of MIR410 mRNA] (PMID 32762101)
- MIR410 mRNA affects the reaction [hesperetin inhibits the reaction [lipopolysaccharide, E coli O55-B5 results in decreased expression of SOX18 protein]] (PMID 32762101)
- MIR410 mRNA inhibits the reaction [hesperetin inhibits the reaction [lipopolysaccharide, E coli O55-B5 results in increased expression of TNF protein]] (PMID 32762101)
- hesperetin inhibits the reaction [Cisplatin results in increased expression of MPO protein] (PMID 31153982)
- hesperetin inhibits the reaction [Benzo(a)pyrene results in decreased expression of NFE2L2 protein] (PMID 26546711)
- hesperetin promotes the reaction [Cisplatin results in increased expression of NFE2L2 protein] (PMID 31153982)
- Hemin promotes the reaction [hesperetin inhibits the reaction [lipopolysaccharide, E coli O55-B5 results in increased expression of NOS2 protein]] (PMID 15316927)
- hesperetin inhibits the reaction [lipopolysaccharide, E coli O55-B5 results in increased expression of NOS2 mRNA] (PMID 15316927)
- hesperetin inhibits the reaction [lipopolysaccharide, E coli O55-B5 results in increased expression of NOS2 protein] (PMID 15316927)
- hesperetin inhibits the reaction [Lipopolysaccharides results in increased expression of NOS2 protein] (PMID 12512693)
- hesperetin inhibits the reaction [Cisplatin results in increased expression of NOX4 protein] (PMID 31153982)
- hesperetin inhibits the reaction [Cisplatin results in decreased expression of NQO1 protein] (PMID 31153982)
- hesperetin inhibits the reaction [Benzo(a)pyrene results in increased expression of PCNA protein] (PMID 26546711)
- hesperetin analog affects the reaction [PPARG protein affects the reaction [Lipopolysaccharides results in increased phosphorylation of STAT1 protein]] (PMID 28428136)
- [hesperetin analog co-treated with PPARG protein] affects the reaction [Lipopolysaccharides results in increased expression of TNF protein] (PMID 28428136)
- hesperetin analog inhibits the reaction [Carbon Tetrachloride results in decreased expression of PPARG mRNA] (PMID 28428136)
- hesperetin analog inhibits the reaction [Carbon Tetrachloride results in decreased expression of PPARG protein] (PMID 28428136)
- hesperetin analog inhibits the reaction [Lipopolysaccharides results in decreased expression of PPARG mRNA] (PMID 28428136)
- hesperetin analog inhibits the reaction [Lipopolysaccharides results in decreased expression of PPARG protein] (PMID 28428136)
- hesperetin inhibits the reaction [Lipopolysaccharides results in increased expression of PTGS2 mRNA] (PMID 16101151)
- hesperetin inhibits the reaction [Benzo(a)pyrene results in increased expression of RELA protein] (PMID 26546711)
- hesperetin inhibits the reaction [lipopolysaccharide, E coli O55-B5 results in decreased expression of SOX18 protein] (PMID 32762101)
- hesperetin analog inhibits the reaction [Carbon Tetrachloride results in increased phosphorylation of STAT1 protein] (PMID 28428136)
- hesperetin analog inhibits the reaction [Carbon Tetrachloride results in increased expression of TNF mRNA] (PMID 28428136)
- hesperetin analog inhibits the reaction [Carbon Tetrachloride results in increased expression of TNF protein] (PMID 28428136)
- hesperetin analog inhibits the reaction [Lipopolysaccharides results in increased expression of TNF mRNA] (PMID 28428136)
- hesperetin analog inhibits the reaction [Lipopolysaccharides results in increased expression of TNF protein] (PMID 28428136)
- hesperetin inhibits the reaction [Benzo(a)pyrene results in increased expression of TNF protein] (PMID 26546711)
- hesperetin inhibits the reaction [lipopolysaccharide, E. coli O26-B6 results in increased expression of TNF protein] (PMID 11123379)
- hesperetin inhibits the reaction [lipopolysaccharide, E coli O55-B5 results in increased expression of TNF protein] (PMID 32762101)
- hesperetin inhibits the reaction [Lipopolysaccharides results in increased secretion of TNF protein] (PMID 16934226, 28428136)

Effects on cell and tissue processes:
- hesperetin inhibits the reaction [pregnenolone sulfate results in increased behavioral response to chemical pain] (PMID 25361167)
- hesperetin inhibits the reaction [Benzo(a)pyrene results in decreased glutathione biosynthetic process], in Lung (PMID 26546711)
- hesperetin inhibits the reaction [Cisplatin results in decreased glutathione biosynthetic process], in Kidney (PMID 31153982)
- hesperetin inhibits the reaction [Benzo(a)pyrene results in decreased glutathione peroxidase activity], in Lung (PMID 26546711)
- hesperetin inhibits the reaction [Benzo(a)pyrene results in decreased glutathione transferase activity], in Lung (PMID 26546711)
- hesperetin inhibits the reaction [Benzo(a)pyrene results in decreased L-ascorbic acid biosynthetic process], in Lung (PMID 26546711)
- hesperetin inhibits the reaction [lipopolysaccharide, E coli O55-B5 results in increased leukocyte migration involved in inflammatory response], in Lung (PMID 32762101)
- MIR410 mRNA affects the reaction [hesperetin inhibits the reaction [lipopolysaccharide, E coli O55-B5 results in increased leukocyte migration involved in inflammatory response]], in Lung (PMID 32762101)
- hesperetin inhibits the reaction [Benzo(a)pyrene results in increased lipid catabolic process], in Lung (PMID 26546711)
- hesperetin inhibits the reaction [Cisplatin results in increased lipid catabolic process], in Kidney (PMID 31153982)
- hesperetin inhibits the reaction [[lipopolysaccharide, E coli O55-B5 affects lipid catabolic process] which results in increased abundance of Malondialdehyde], in Lung (PMID 32762101)
- hesperetin inhibits the reaction [lipopolysaccharide, E coli O55-B5 results in increased macrophage migration], in Lung (PMID 32762101)
- MIR410 mRNA affects the reaction [hesperetin inhibits the reaction [lipopolysaccharide, E coli O55-B5 results in increased macrophage migration]], in Lung (PMID 32762101)
- hesperetin analog inhibits the reaction [Carbon Tetrachloride results in increased necrotic cell death], in Liver, Hepatocytes (PMID 28428136)
- hesperetin inhibits the reaction [lipopolysaccharide, E coli O55-B5 results in increased neutrophil migration], in Lung (PMID 32762101)
- MIR410 mRNA affects the reaction [hesperetin inhibits the reaction [lipopolysaccharide, E coli O55-B5 results in increased neutrophil migration]], in Lung (PMID 32762101)
- Hemin promotes the reaction [hesperetin inhibits the reaction [lipopolysaccharide, E coli O55-B5 results in increased nitric oxide biosynthetic process]], in Macrophages, Cell Line, Transformed (PMID 15316927)
- hesperetin inhibits the reaction [lipopolysaccharide, E coli O55-B5 results in increased nitric oxide biosynthetic process], in Macrophages, Cell Line, Tumor (PMID 15316927)
- hesperetin inhibits the reaction [lipopolysaccharide, E coli O55-B5 results in increased nitric oxide biosynthetic process], in Macrophages, Cell Line, Transformed (PMID 15316927)
- hesperetin inhibits the reaction [lipopolysaccharide, E coli O55-B5 results in increased nitric oxide biosynthetic process], in Peritoneum, Macrophages, Cells, Cultured (PMID 15316927)
- tin protoporphyrin IX inhibits the reaction [hesperetin inhibits the reaction [lipopolysaccharide, E coli O55-B5 results in increased nitric oxide biosynthetic process]], in Macrophages, Cell Line, Transformed (PMID 15316927)
- hesperetin results in decreased response to oxidative stress, in Brain (PMID 19023542)
- hesperetin inhibits the reaction [Benzo(a)pyrene results in decreased superoxide dismutase activity], in Lung (PMID 26546711)
- hesperetin inhibits the reaction [Benzo(a)pyrene results in decreased vitamin E biosynthetic process], in Lung (PMID 26546711)
